Reaction: 1-arachidonoyl-sn-glycero-3-phospho-1D-myo-inositol [side 1] = 1-arachidonoyl-sn-glycero-3-phospho-1D-myo-inositol [side 2]
Mass and charge balanced. Transport between compartments.
Compounds:
- 1-arachidonoyl-sn-glycero-3-phospho-1D-myo-inositol (MNXM1105893; chebi:83053), C29H49O12P, charge 0, SMILES CCCCC/C=C\C/C=C\C/C=C\C/C=C\CCCC(=O)OC[C@@H](O)COP(=O)(O)O[C@@H]1[C@H](O)[C@H](O)[C@@H](O)[C@H](O)[C@H]1O

The same reaction in each source database:
- BiGG: 1-Arachidonoylglycerophosphoinositol [model boundary] = 1-Arachidonoylglycerophosphoinositol [extracellular]
- BiGG: 1-Arachidonoylglycerophosphoinositol [extracellular] = 1-Arachidonoylglycerophosphoinositol [cytosol]

Names: Exchange of 1-Arachidonoylglycerophosphoinositol; Transport of 1-Arachidonoylglycerophosphoinositol

Source identifiers: BiGG EX_pailar_hs_e, BiGG PAILR_HSSECt
MetaNetX MNXR156957
